Reaction: Acetylglucosamine--N-acetylmuramoyl-(tetrapeptide) diphospho-undecaprenol dimer with L-(gly)5-D cross-link strand length 6 [side 1] + (Rbo-P)40-[2-(alphaGlcNac)-Rbo-P]-Gro-P-Gro-P-ManNAc-GlcNAc-PP-undecaprenol [side 2] + WTA40r ala [side 1] + [2-(betaGlcNac)-Rbo-P]n-[2-(alphaGlcNac)-Rbo-P]-Gro-P-Gro-P-ManNAc-GlcNAc-PP-undecaprenol [side 2] = Peptidoglycan bound wall teichoic acid [side 1] + Undecaprenyl phosphate [side 2]
Not balanced or not checked. Transport between compartments.
Compounds:
- Acetylglucosamine--N-acetylmuramoyl-(tetrapeptide) diphospho-undecaprenol dimer with L-(gly)5-D cross-link strand length 6 (MNXM1092423; biggM:PG_ST)
- (Rbo-P)40-[2-(alphaGlcNac)-Rbo-P]-Gro-P-Gro-P-ManNAc-GlcNAc-PP-undecaprenol (MNXM1092475; biggM:WTA40r)
- WTA40r ala (MNXM1092477; biggM:WTA40r_ala)
- [2-(betaGlcNac)-Rbo-P]n-[2-(alphaGlcNac)-Rbo-P]-Gro-P-Gro-P-ManNAc-GlcNAc-PP-undecaprenol (MNXM1092478; biggM:WTA40r_glcnac)
- Peptidoglycan bound wall teichoic acid (MNXM1092481; biggM:WTA_PG)
- Undecaprenyl phosphate (MNXM733031; biggM:udcpp), C55H90O4P, charge -1, SMILES CC(C)=CCCC(C)=CCCC(C)=CCCC(C)=CCCC(C)=CCCC(C)=CCCC(C)=CCCC(C)=CCCC(C)=CCCC(C)=CCCC(C)=CCOP(=O)([O-])O

The same reaction in each source database:
- BiGG: Undecaprenyl phosphate [cytosol] + Peptidoglycan bound wall teichoic acid [w] = Acetylglucosamine--N-acetylmuramoyl-(tetrapeptide) diphospho-undecaprenol dimer with L-(gly)5-D cross-link strand length 6 [w] + WTA40r_ala [w] + (Rbo-P)40-[2-(alphaGlcNac)-Rbo-P]-Gro-P-Gro-P-ManNAc-GlcNAc-PP-undecaprenol [cytosol] + [2-(betaGlcNac)-Rbo-P]n-[2-(alphaGlcNac)-Rbo-P]-Gro-P-Gro-P-ManNAc-GlcNAc-PP-undecaprenol [cytosol]

Names: Polyisoprenyl-teichoic acid--peptidoglycan teichoic acid transferase

Source identifiers: BiGG WTAPGT
MetaNetX MNXR163269
